Pparg, peroxisome proliferator-activated receptor gamma (Rattus norvegicus)
============================================================

Lipid-related gene in the LIPID MAPS Proteome Database (LMP012541). Gene ID 25664. UniProt O88275.

Alternate names: peroxisome proliferator-activated receptor gamma; PPAR-gamma; nuclear receptor subfamily 1 group C member 3; peroxisome proliferator activated receptor gamma; peroxisome proliferator activator receptor, gamma;
Map Location: 4q42
Summary: ligand-activated transcription factor; mediates expression of genes involved in lipid metabolism [RGD, Feb 2006]
Enzyme Regulation: PDPK1 activates its transcriptional activity independently of its kinase activity
Function: Nuclear receptor that binds peroxisome proliferators such as hypolipidemic drugs and fatty acids. Once activated by a ligand, the nuclear receptor binds to DNA specific PPAR response elements (PPRE) and modulates the transcription of its target genes, such as acyl-CoA oxidase. It therefore controls the peroxisomal beta-oxidation pathway of fatty acids. Key regulator of adipocyte differentiation and glucose homeostasis. ARF6 acts as a key regulator of the tissue-specific adipocyte P2 (aP2) enhancer. Acts as a critical regulator of gut homeostasis by suppressing NF-kappa-B-mediated proinflammatory responses (By similarity)
Ptm: O-GlcNAcylation at Thr-84 reduces transcriptional activity in adipocytes
Ptm: Phosphorylated at basal conditions and dephosphorylated when treated with the ligand. May be dephosphorylated by PPP5C. The phosphorylated form may be inactive and dephosphorylation at induces adipogenic activity (By similarity)
Ptm: Phosphorylated by MAPK. The phosphorylation inhibits PPAR gamma activity. {ECO:0000269 PubMed:8943212, ECO:0000269 PubMed:8953045, ECO:0000269 PubMed:9030579}.
Similarity: Belongs to the nuclear hormone receptor family. NR1 subfamily
Similarity: Contains 1 nuclear receptor DNA-binding domain
Subcellular Location: Nucleus {ECO:0000255 PROSITE- ProRule:PRU00407}. Cytoplasm . Note=Redistributed from the nucleus to the cytosol through a MAP2K1/MEK1-dependent manner. CCRN4L/NOC enhances its nuclear translocation (By similarity)
Subunit: Heterodimer with other nuclear receptors, such as RXRA. The heterodimer with the retinoic acid receptor RXRA is called adipocyte-specific transcription factor ARF6. Interacts with NCOA6 coactivator, leading to a strong increase in transcription of target genes. Interacts with coactivator PPARBP, leading to a mild increase in transcription of target genes. Interacts with NOCA7 in a ligand-inducible manner. Interacts with NCOA1 and NCOA2 LXXLL motifs. Interacts with ASXL1, ASXL2, DNTTIP2, FAM120B, MAP2K1/MEK1, NR0B2, PDPK1, PRDM16, PRMT2 and TGFB1I1. Interacts (when activated by agonist) with PPP5C. Interacts with HELZ2 and THRAP3; the interaction stimulates the transcriptional activity of PPARG. Interacts with PER2, the interaction is ligand dependent and blocks PPARG recruitment to target promoters. Interacts with CCRN4L/NOC. Interacts with FOXO1 (acetylated form) (By similarity)
Tissue Specificity: Highest expression in adipose tissue.
KEGG pathways: AMPK signaling pathway; Huntington's disease; Osteoclast differentiation; Pathways in cancer; PPAR signaling pathway; Thyroid cancer; Transcriptional misregulation in cancer
Reactome pathways: Developmental Biology; Fatty acid, triacylglycerol, and ketone body metabolism; Gene Expression; Generic Transcription Pathway; Metabolism; Metabolism of lipids and lipoproteins; Nuclear Receptor transcription pathway; PPARA activates gene expression; Regulation of lipid metabolism by Peroxisome proliferator-activated receptor alpha (PPARalpha); Transcriptional regulation of white adipocyte differentiation
GO function: chromatin binding (ISS); DNA binding (IDA); drug binding (IEA); estrogen receptor binding (IPI); ligand-activated sequence-specific DNA binding RNA polymerase II transcription factor activity (IEA); ligand-dependent nuclear receptor transcription coactivator activity (ISS); protein phosphatase binding (IDA); RNA polymerase II regulatory region DNA binding (IEA); RNA polymerase II transcription regulatory region sequence-specific DNA binding transcription factor activity involved in positive regulation of transcription (IEA); sequence-specific DNA binding (IEA); sequence-specific DNA binding transcription factor activity (IDA); steroid hormone receptor activity (IEA); transcription factor binding (IPI); transcription regulatory region DNA binding (IDA); zinc ion binding (IEA)
GO process: activation of cysteine-type endopeptidase activity involved in apoptotic process (IEA); brown fat cell differentiation (IEA); cell fate commitment (IEA); cell maturation (IEA); cellular response to hyperoxia (IEP); cellular response to insulin stimulus (IEA); cellular response to lithium ion (IEA); cellular response to prostaglandin E stimulus (IEP); cellular response to prostaglandin stimulus (IEP); cellular response to retinoic acid (IEP); cellular response to vitamin E (IEP); epithelial cell differentiation (IEA); fatty acid metabolic process (TAS); fatty acid oxidation (IMP); glucose homeostasis (IEA); heart development (IEP); lipoprotein transport (IEA); long-chain fatty acid transport (IEA); low-density lipoprotein particle receptor biosynthetic process (IEA); monocyte differentiation (IEA); negative regulation of acute inflammatory response (IMP); negative regulation of cell growth (IMP); negative regulation of cell proliferation (IMP); negative regulation of cholesterol storage (IEA); negative regulation of collagen biosynthetic process (IMP); negative regulation of interferon-gamma-mediated signaling pathway (IEA); negative regulation of pancreatic stellate cell proliferation (IMP); negative regulation of receptor biosynthetic process (IEA); negative regulation of sequestering of triglyceride (IEA); negative regulation of smooth muscle cell proliferation (IEA); negative regulation of telomerase activity (IMP); negative regulation of transcription from RNA polymerase II promoter (IEA); organ regeneration (IEP); peroxisome proliferator activated receptor signaling pathway (IEA); placenta development (IEA); positive regulation of apoptotic process (IMP); positive regulation of fat cell differentiation (ISS); positive regulation of fatty acid oxidation (IMP); positive regulation of oligodendrocyte differentiation (IMP); positive regulation of phagocytosis, engulfment (IMP); positive regulation of sequence-specific DNA binding transcription factor activity (IEA); positive regulation of transcription, DNA-templated (ISS); positive regulation of transcription from RNA polymerase II promoter (IDA); regulation of blood pressure (IEA); regulation of fat cell differentiation (IDA); regulation of lipid metabolic process (IMP); regulation of transcription from RNA polymerase II promoter (IMP); regulation of transcription involved in cell fate commitment (ISS); response to caffeine (IEP); response to cold (IEP); response to diuretic (IEP); response to drug (IEP); response to estrogen (IEP); response to immobilization stress (IEP); response to lipid (IEP); response to low-density lipoprotein particle (IEA); response to mechanical stimulus (IEP); response to metformin (IEP); response to organic cyclic compound (IEP); response to organic substance (IEP); response to retinoic acid (ISS); response to starvation (IEP); response to vitamin A (IEP); white fat cell differentiation (ISS)
GO component: cytosol (IDA); nucleus (IDA); perinuclear region of cytoplasm (IDA)
Domains: Nuclear hormone receptor, ligand-binding; Nuclear hormone receptor, ligand-binding, core; Peroxisome proliferator-activated receptor; Peroxisome proliferator-activated receptor gamma, N-terminal; Peroxisome proliferator-activated receptor, gamma; Steroid hormone receptor; Zinc finger, NHR/GATA-type; Zinc finger, nuclear hormone receptor-type